CCDC25: innate immunity interactions
Curated in InnateDB. Organism: Homo sapiens.

TRIM23 interacts with CCDC25 (physical association). two hybrid, PMID 25416956